Drug: Sunflower oil (NF)
KEGG drug D09006

Properties:
* Source: Helianthus annuus

Efficacy:
* Emollient

Classification:
* Crude drugs > Dicot plants: asterids > Asteraceae (daisy family)

Cross-references:
* CAS: 8001-21-6
* PubChem: 96025689
